ELN (elastin)
Signalling relations curated in SPIKE. Organism: Homo sapiens.

Upstream: AP-1_I regulates (effect not stated) ELN by transcription regulation [Hollow 1975, PMID 1155758]
Interacts with: FBLN1 (IP) [PMID 16713569]; FBLN2 (IP) [PMID 16713569]